Organism: Homo sapiens
Source: iPTMnet

Substrates (phosphorylation sites) (1):
- ZAP70 (zeta chain of T cell receptor associated protein kinase 70): Y167 (HPRD); PMID 7961936

Enzyme: SHC1 (SHC adaptor protein 1)
